Organism: Leifsonia xyli subsp. xyli (strain CTCB07)

Member: Pyridoxal 5'-phosphate synthase subunit PdxS, gene pdxS (Lxx10720), UniProt Q6AFB9, EC 4.3.3.6
  aldehydo-D-ribose 5-phosphate + D-glyceraldehyde 3-phosphate + L-glutamine = pyridoxal 5'-phosphate + L-glutamate + phosphate + 3 H2O + H(+) [RHEA:31507]
  Evidence for the pathway: by sequence model
Member: Pyridoxal 5'-phosphate synthase subunit PdxT, gene pdxT (Lxx10740), UniProt Q6AFB8, EC 4.3.3.6, 3.5.1.2
  aldehydo-D-ribose 5-phosphate + D-glyceraldehyde 3-phosphate + L-glutamine = pyridoxal 5'-phosphate + L-glutamate + phosphate + 3 H2O + H(+) [RHEA:31507]
  L-glutamine + H2O = L-glutamate + NH4(+) [RHEA:15889]
  Function: Catalyzes the hydrolysis of glutamine to glutamate and ammonia as part of the biosynthesis of pyridoxal 5'-phosphate. The resulting ammonia molecule is channeled to the active site of PdxS.
  Evidence for the pathway: by sequence model

Pathway: pyridoxal 5'-phosphate biosynthesis (cofactor biosynthesis) in Leifsonia xyli subsp. xyli (strain CTCB07).
